Organism: Oryza sativa subsp. japonica (Rice)

Sub-pathway: putrescine from N-carbamoylputrescine (amidase route)
Step 1 of 1: N-carbamoylputrescine amidase, gene CPA (Os02g0533900), UniProt Q93XI4, EC 3.5.1.53
  N-carbamoylputrescine + H2O + 2 H(+) = putrescine + NH4(+) + CO2 [RHEA:22284]

Sub-pathway: putrescine from agmatine
Step 1 of 1: Arginase 1, mitochondrial, gene ARG1 (Os04g0106300), UniProt Q7X7N2, EC 3.5.3.1, 3.5.3.11
  L-arginine + H2O = urea + L-ornithine [RHEA:20569]
  agmatine + H2O = urea + putrescine [RHEA:13929]
  Cofactors: Mn(2+)
  Location: Mitochondrion
  Evidence for the pathway: by similarity

Pathway: putrescine biosynthesis via agmatine pathway (amine and polyamine biosynthesis) in Oryza sativa subsp. japonica (Rice).
